Candidate Homo sapiens genes, from OCR of the figure and alias matching: CS, SMAD3, NOX4, COPD
Candidate Mus musculus genes, from OCR of the figure and alias matching: Cs, Smad3, Nox4, Pd, Cpd

Caption: Schematic representation of Smad3-NOX4-derived ROS-mediated p38MAPK/Akt signaling in TGF-β1-induced ECM production of HBSMCs. We previously demonstrated an increased expression of NOX4 and TGF-β1 with the severity of remodeling in ASM of the small airway of the COPD lung, which was inversely associated with the pulmonary function. The findings in the present study demonstrated that NOX4 mediated TGF-β1-induced ECM protein synthesis and differentiation in HBSMCs; NOX4-derived ROS in response to TGF-β1 may activate the p38MAPK or Akt pathway, resulting in the differentiation and ECM protein synthesis based on the Smad3 canonical pathway. And NAC, a scavenger of ROS, attenuates HBSMC remodeling by scavenging intracellular ROS to inhibit NOX4 expression and block the Smad3 and MAPK pathways. Current findings indicated that NOX4 is critical for modulation in TGF-β1-induced ECM synthesis in HBSMCs, which contributes to airway remodeling in the pathogenesis of COPD, and the antioxidant (NAC) might serve as a valuable therapeutic strategy.
Paper: NOX4-Derived ROS Promotes Collagen I Deposition in Bronchial Smooth Muscle Cells by Activating Noncanonical p38MAPK/Akt-Mediated TGF-β Signaling. Binwei Hao, et al. Oxid Med Cell Longev. 2021;2021:6668971. PMC8007363, F7
Pathway figure: Smad3-NOX4-derived ROS-mediated p38MAPK/Akt signaling in TGFB1-induced ECM production of HBSMCs
